topb1 role in the initial amplification step of the ATR-Chk1 signaling pathway
GO-CAM causal activity model. Organism: Xenopus laevis.

Steps, upstream to downstream:
1. activity of topbp1.L [deletion mutation phenotypic: PMID 16923121]
   is causally upstream of or within step 2 (DNA amplification) [deletion mutation phenotypic: PMID 16923121]
2. DNA amplification
   part of: mitotic cell cycle checkpoint signaling [PMID 16923121]

Gene products: topbp1.L